FKBP1A-SDCBP2 (Homo sapiens): relations recorded in Comparative Toxicogenomics Database

FKBP1A-SDCBP2 is affected by bisphenol A [PMID 31601247]; fulvestrant [PMID 31601247].